MNXR164407: reaction in the MetaNetX namespace

Reaction: omega-hydroxymenaquinone-4 + a reduced flavin + O2 = an oxidized flavin + omega-oxomenaquinone-4 + 2 H2O
Not balanced or not checked.
Compounds:
- omega-hydroxymenaquinone-4 (MNXM147247; chebi:78278), C31H40O3, charge 0, SMILES CC1=C(C/C=C(\C)CC/C=C(\C)CC/C=C(\C)CC/C=C(\C)CO)C(=O)C2=C(C=CC=C2)C1=O
- a reduced flavin (MNXM728238; chebi:62787), C12H11N4O2*, charge 0, SMILES [*]N1C2=CC(C)=C(C)C=C2NC2=C1NC(=O)NC2=O
- O2 (MNXM735438; chebi:15379), O2, charge 0, SMILES O=O
- an oxidized flavin (MNXM729100; chebi:60531), C12H8N4O2*, charge -1, SMILES [*]N1C2=CC(C)=C(C)C=C2N=C2C(=O)[N-]C(=O)N=C21
- omega-oxomenaquinone-4 (MNXM819049; metacycM:CPD-21312), C31H38O3, charge 0, SMILES CC1=C(C/C=C(\C)CC/C=C(\C)CC/C=C(\C)CC/C=C(\C)C=O)C(=O)C2=C(C=CC=C2)C1=O
- H2O (WATER; mnx:WATER), H2O, charge 0, SMILES [H]O[H]

The same reaction in each source database:
- MetaCyc RXN-19674: omega-hydroxymenaquinone-4 + a reduced [NADPH-hemoprotein reductase] + dioxygen => omega-oxomenaquinone-4 + an oxidized [NADPH-hemoprotein reductase] + 2 H2O
